CadR-PbrR regulon
Shewanella sp W3-18-1, RegPrecise 3

Biological process: Lead resistance; Cadmium resistance
Effector: Lead ion, (Pb2+); Cadmium, ion (Cd2+)
Regulator family: MerR
Regulator locus tag: Sputw3181_0521, Sputw3181_0438, Sputw3181_0413, Sputw3181_1170
Regulog: CadR-PbrR - Shewanellaceae
Regulator type: Transcription factor
Regulation mode: activator
Size: 11 genes in 4 operons
Method: comparative genomics reconstruction; positions are relative to the first gene's start codon

Regulated operons:
Operon czcD2-lspA
  Site: ACCTTATAGTGACTTTATAGT at -61 (score 5.6)
  czcD2 (Sputw3181_0414): Co/Zn/Cd efflux protein
  lspA (Sputw3181_0415): Lipoprotein signal peptidase (EC 3.4.23.36)
Operon czcD2-lspA
  Site: ACCTTATAGTGACTTTATAGT at -61 (score 5.6)
  czcD2 (Sputw3181_0439): Co/Zn/Cd efflux protein
  lspA (Sputw3181_0440): Lipoprotein signal peptidase (EC 3.4.23.36)
Operon czcD-Sputw3181_1168-czcC-czcB-czcA
  Site: ACTCTATAGTAACTACAGAGT at -59 (score 6.4)
  czcD (Sputw3181_1169): Co/Zn/Cd efflux protein
  Sputw3181_1168: hypothetical protein
  czcC (Sputw3181_1167): Heavy metal RND efflux outer membrane protein
  czcB (Sputw3181_1166): Heavy metal efflux RND transporter, membrane fusion protein
  czcA (Sputw3181_1165): Heavy metal efflux RND transmembrane protein
Operon czcD2-lspA
  Site: ACCTTATAGTGACTTTATAGT at -61 (score 5.6)
  czcD2 (Sputw3181_0520): Co/Zn/Cd efflux protein
  lspA (Sputw3181_0519): Lipoprotein signal peptidase (EC 3.4.23.36)
